Reaction: S-adenosyl-L-homocysteine (MNXM1102167) + H(+) (MNXM1) + 15-DMT or M-III, 15-O-desmethyl tacrolimus (MNXM744406) = S-adenosyl-L-methionine (MNXM1363767) + 15, 31-O-Didesmethyl-tacrolimus (MNXM744405)
Mass and charge balanced.
Compounds:
- S-adenosyl-L-homocysteine (MNXM1102167; chebi:57856), C14H20N6O5S, charge 0, SMILES NC1=NC=NC2=C1N=CN2[C@@H]1O[C@H](CSCC[C@H]([NH3+])C(=O)[O-])[C@@H](O)[C@H]1O
- H(+) (MNXM1; mnx:PROTON), H, charge 1, SMILES [H+]
- 15-DMT or M-III, 15-O-desmethyl tacrolimus (MNXM744406; biggM:15dmt), C43H67NO12, charge 0, SMILES C=CCC1/C=C(\C)CC(C)CC(O)C2OC(O)(C(=O)C(=O)N3CCCCC3C(=O)OC(/C(C)=C/C3CCC(O)C(OC)C3)C(C)C(O)CC1=O)C(C)CC2OC
- S-adenosyl-L-methionine (MNXM1363767; chebi:59789), C15H23N6O5S, charge 1, SMILES C[S+](CC[C@H]([NH3+])C(=O)[O-])C[C@H]1O[C@@H](N2C=NC3=C2N=CN=C3N)[C@H](O)[C@@H]1O
- 15, 31-O-Didesmethyl-tacrolimus (MNXM744405; biggM:1531tacr), C42H65NO12, charge 0, SMILES C=CCC1/C=C(\C)CC(C)CC(O)C2OC(O)(C(=O)C(=O)N3CCCCC3C(=O)OC(/C(C)=C/C3CCC(O)C(O)C3)C(C)C(O)CC1=O)C(C)CC2OC

The same reaction in each source database:
- BiGG: S-Adenosyl-L-methionine + 15, 31-O-Didesmethyl-tacrolimus = H+ + S-Adenosyl-L-homocysteine + 15-DMT or M-III, 15-O-desmethyl tacrolimus

Names: Demethylation of 15-O-desmethyl tacrolimus to 15, 31-O-Didesmethyl-tacrolimus in hepatocytes

Source identifiers: BiGG 1531TACRhr
MetaNetX MNXR153810
